# Beta-catenin destruction core complex, Apc2-Axin1-Gsk3b variant
Organism: Mus musculus
Complex Portal accession: CPX-448
Also called: Serine/threonine-protein kinase-3beta-Axin complex
Assembly: Heterodimer

Phosphorylates cytoplasmic beta-catenin (Ctnnb1, Q02248) in the absence of WNT-signalling, thus positively controlling its continuous proteasome-mediated degradation. Csnk1a1 phosphorylates Ctnnb1 on Ser-45 and primes successive phosphorylation of Thr-41, Ser-37, and Ser-33 by GSK3. Phosphorylation of Ctnnb1 promotes its subsequent ubiquitination which targets the protein for degradation by the proteasome. Without Wnt, Axin is also phosphorylated by GSK3, and thereby kept in an active, open conformation for beta-catenin binding and degradation. Upon Wnt stimulation, the ternary Wnt-Fz-Lrp6 complex is formed and recruits the scaffold protein Dvl and the beta-catenin destruction complex. As a result, GSK3 is inhibited, Ctnnb1 is not ubiquitinated and accumulates in the nucleus, where it acts as a coactivator for transcription factors of the Tcf/Lef family, leading to activation of Wnt responsive genes.

Properties: Axin serves as scaffold of this complex and binds directly to all complex components.

Gene Ontology: beta-catenin destruction complex (GO:0030877); beta-catenin binding (GO:0008013); proteasome-mediated ubiquitin-dependent protein catabolic process (GO:0043161); protein serine/threonine kinase activity (GO:0004674)

Components:
Axin1 (Axin-1, UniProt O35625), 1 copy
Csnk1a1 (Casein kinase I isoform alpha, UniProt Q8BK63)
Gsk3b (Glycogen synthase kinase-3 beta, UniProt Q9WV60), 1 copy
Apc2 (Adenomatous polyposis coli protein 2, UniProt Q9Z1K7)

Disease: Diabetes; Alzheimer's disease; Certain types of cancer
EC: 2.7.11.26, 2.7.11.1
Rhea reactions: RHEA:17989, RHEA:46608
PDB structures: 4nu1
Evidence: biological system reconstruction evidence based on inference from background scientific knowledge used in manual assertion (ECO:0005547)
References: PMID 25200911, PMID 23169527